Candidate Homo sapiens genes, from OCR of the figure and alias matching: TLR9, MYD88, TRAF4, TRAF6, IRAK1, IFNG, JAK1, STAT1, JAK2
Candidate Mus musculus genes, from OCR of the figure and alias matching: Tlr9, Myd88, Traf4, Traf6, Irak1, Ifng, Jak1, Stat1, Jak2

Caption: Pathways involved in the IRE treatment of pancreatic cancer. Released antigen after IRE treatment activates CTL and induces IFNγ expression. Binding IFNγ to IFNR recruit and phosphorylate JAK1, and JAK2 activates STAT1 by phosphorylation results in translocation of STAT1 into the nucleus. In the nucleus STAT1 binds to the GAS site and starts the transcription of interferon-stimulated genes (ISGs). ISGs not only encode cytokines and chemokines, but also phagocytic receptors and antigen-presenting molecules. IFNγ also induces PD-L1 expression by tumor cells through the JAK/STAT pathway. TLR9 agonists promote antitumor immunity through NK-κB signaling.
Paper: Exploration of Novel Pathways Underlying Irreversible Electroporation Induced Anti-Tumor Immunity in Pancreatic Cancer. Khan Mohammad Imran, et al. Front Oncol. 2022;12:853779. PMC8972192, F2
Pathway figure: Exploration of Novel Pathways Underlying Irreversible Electroporation Induced Anti-Tumor Immunity in Pancreatic Cancer
